Inhibiting
Organism: Homo sapiens
Source: CPAD, effect on cancer

Members (409):
ADAM10, ADAMTS6, ADAMTS9, AGER, AGO2, AIM2, ALDH1A3, ALOX12, ANGPTL2, ANXA2, APC, AQP5, ARF1, ARL6IP5, ARMCX1, ARMCX3, ARRDC3, ASIC1, ASIC3, ATAD2, AURKA, AURKB, AXIN1, AXL, BAP1, BCAR1, BCAT1, BHLHE41, BIRC7, BLID, BMP2, BNIP3, BRD4, BSG, BTG2, BZW2, CADM1, CALB2, CAMP, CAPN2, CASC2, CASP9, CAV1, CBX7, CBX8, CCL19, CCL21, CCN2, CCR4, CCR7
CD151, CD274, CD40, CD74, CDC6, CDK2AP1, CDK5, CDKN1B, CDKN2A, CDX2, CENPH, CEP55, CFLAR, CHKA, CIAPIN1, CKAP2, CLCN3, CLIC1, CNOT1, CNOT9, CUEDC2, CUL4A, CUL4B, CXCL12, CXCR4, CYLD, DACT1, DACT2, DDAH1, DDX3X, DEK, DIRAS3, DKK1, DKK3, DKK4, DLC1, DLG5, DNMT1, EFEMP1, EFEMP2, EGFL7, EGFR, EGR1, EIF3D, EMILIN2, EMP3, ENO1, EPB41L1, EPCAM, EPHA3
ERRFI1, ESR2, EZH2, EZR, FAM168A, FAM83D, FASN, FBXW7, FGF2, FGF7, FGFR1, FHIT, FILIP1L, FLNA, FOSL1, FOXO1, FOXP3, FRAT1, FZD1, G6PD, GAB1, GABARAPL1, GDF2, GJA1, GKN1, GKN2, GLI1, GPBAR1, GPER1, GPNMB, GSK3B, HEPACAM, HGF, HIC1, HIF1A, HLA-G, HMGB1, HMOX1, HNF4A, HOXA13, HOXB5, HOXB9, HRH4, HSP90AA1, HSP90B1, HSPA5, HSPB1, HSPB8, HTRA1, ID1
IDH1, IFNB1, IGF1, IGFBP3, IKBKE, IKZF1, IL32, IL37, IL6, ING5, INPP4B, INPPL1, IQGAP1, IRX2, ITCH, ITGAV, ITGB1, IVNS1ABP, JARID2, KCNH1, KCNH2, KCTD12, KDM1A, KDM4B, KIF14, KIF2A, KISS1, KLB, KLF10, KLF4, KLF6, KLK4, KLK5, KPNB1, LAMTOR5, LASP1, LCN2, LGALS1, LGI1, LGR5, LHX6, LIFR, LMNA, LMO2, LRIG1, LRRC3B, LRRC4, LZTS1, MACC1, MAFIP
MAGI1, MALT1, MAP3K14, MAPK7, MCRS1, MDK, MED19, MEF2D, MEN1, MMP2, MSI2, MSLN, MST1, MT1G, MT1H, MT1X, MT2A, MTOR, MUC4, MYC, MYCN, MYH9, NAMPT, NASP, NAV2, NDRG2, NEBL, NES, NHERF1, NKX2-8, NNMT, NOP14, NOS1AP, NOTCH1, NOTCH3, NOTCH4, NOX1, NPY1R, NR3C1, NRBP1, NTN1, ORAI1, ORAI3, PARD3B, PBXIP1, PCDH10, PCDH20, PCGF2, PDCD4, PDE5A
PDGFD, PEBP1, PER2, PFN1, PHACTR4, PINX1, PKM, PLA2G1B, PLA2G4C, PLCE1, PLK1, PLXNB1, PNN, PORCN, POSTN, POU2F1, POU5F1, PPARG, PPARGC1A, PPP2R2C, PRDM1, PRDX3, PRKAB1, PRKAR1A, PRKCD, PRKDC, PRKG1, PROM1, PRSS8, PSIP1, PSMA7, PTCH1, PTEN, PTK2, PTPN12, PTRH2, PYGO2, RAB10, RACK1, RALBP1, RAP1B, RAP2B, RAPGEF3, RARG, RASAL1, RASD1, RASGRP3, RASSF1, RASSF10, RASSF4
RCAN1, RCN2, RDX, RELA, RERG, REST, RHOA, RNF181, RNF43, RNF7, ROR1, RPS15A, RPS6KA2, RPS6KA6, RRM2B, RSPO2, RUNX3, SALL4, SASH1, SAV1, SBF2, SCARA5, SCGB3A1, SDC1, SDHB, SEMA3B, SEPTIN7, SERPINA5, SFRP1, SFRP2, SFRP5, SH3GL1, SIAH1, SIRT3, SIRT6, SLC16A1, SLC25A5, SLC2A1, SLC34A2, SLC7A11, SLIT2, SMC4, SNAI1, SNAI2, SOCS1, SOX1, SOX17, SOX2, SOX4, SOX9
SPOCK1, SPOP, SPP1, SPRY2, SQSTM1, SRPK1, STAT3, STK11, STOML2, STRAP, SUSD6, TAB3, TCEAL9, TFAP2A, TFPI2, TGFB1, TIFA, TLR4, TM4SF1, TMEM8B, TMPRSS11E, TNFAIP1, TNFAIP8, TNFAIP8L2, TNFRSF8, TNFSF10, TNFSF13, TP53, TP53BP1, TPD52, TRABD2B, TRIM13, TRIM16, TRIM59, TRPM7, TSG101, TSPAN9, TTBK2, TTR, TUG1, TWIST2, UBE2C, UBE2T, UHRF1, USO1, USP21, USP39, VAV3, VCP, VEGFA
VGLL4, WDFY2, WDR26, WIF1, WWOX, YAP1, YBX1, ZBTB7A, ZFX